MNXR204069: reaction in the MetaNetX namespace

Reaction: D-glucuronate + N-((5-hydroxyhexahydrocyclopenta[c]pyrrol-2(1H)-yl)carbamoyl)-4-methylbenzenesulfonamide = 7-beta-OH-gliclazide-glucuronide + H(+) + H2O
Mass and charge balanced.

The same reaction in each source database:
- VMH 7BHGLZ_GLCAASE: Water + 7-beta-OH-gliclazide-glucuronide => D-glucuronate + 7-beta-OH-gliclazide
- VMH 7BHGLZ_GLCAASEe: Water + 7-beta-OH-gliclazide-glucuronide => D-glucuronate + 7-beta-OH-gliclazide
- VMH 7BHGLZ_GLCAASEepp: Water + 7-beta-OH-gliclazide-glucuronide => D-glucuronate + 7-beta-OH-gliclazide
